MNXR138341: Fatty acid omega-hydroxylase (18:2(9Z,12Z))

Reaction: (9Z,12Z)-octadecadienoate (MNXM1108069) + reduced cytochrome P450 (MNXM12867) + O2 (MNXM735438) = Omega hydroxy linoleate (18:2(9Z,12Z)) (MNXM149144) + oxidized cytochrome P450 (MNXM66023) + H2O (WATER)
Not balanced or not checked.
Compounds:
- (9Z,12Z)-octadecadienoate (MNXM1108069; chebi:30245), C18H31O2, charge -1, SMILES CCCCC/C=C\C/C=C\CCCCCCCC(=O)[O-]
- reduced cytochrome P450 (MNXM12867; chebi:4058)
- O2 (MNXM735438; chebi:15379), O2, charge 0, SMILES O=O
- Omega hydroxy linoleate (18:2(9Z,12Z)) (MNXM149144; biggM:whlnlc)
- oxidized cytochrome P450 (MNXM66023; chebi:4057)
- H2O (WATER; mnx:WATER), H2O, charge 0, SMILES [H]O[H]

The same reaction in each source database:
- BiGG FAH1829Z12Z (Fatty acid omega-hydroxylase (18:2(9Z,12Z))): Oxidized flavoprotein (cytochrome P-450) + H2O H2O + Omega hydroxy linoleate (18:2(9Z,12Z)) = Reduced flavoprotein (cytochrome P-450) + Linoleic acid (all cis C18:2) n-6 + O2 O2
